Reaction: dIMP + H2O = 2'-deoxyinosine + phosphate
Mass and charge balanced.

The same reaction in each source database:
- BiGG: Deoxyinosine + Phosphate = DIMP C10H12N4O7P + H2O H2O
- KEGG: 2'-Deoxyinosine 5'-phosphate + H2O <=> Deoxyinosine + Orthophosphate
- Rhea: dIMP + H2O = 2'-deoxyinosine + phosphate
- SABIO-RK: H2O + dIMP = Phosphate + Deoxyinosine
- ModelSEED: H2O + dIMP = Phosphate + Deoxyinosine
- VMH: Water + 2-deoxyinosine 5-phosphate(2-) => hydrogenphosphate + Deoxyinosine

Names: 5'-nucleotidase (dIMP); 5'-nucleotidase (dIMP) (periplasm); dIMP phosphohydrolase; NTD12pp; NTD12; 5'-nucleotidase; 5'-deoxynucleotidase
EC numbers: 3.1.3.31 (Deleted entry); 3.1.3.5 (5'-nucleotidase); 3.1.3.89 (5'-deoxynucleotidase)
Source identifiers: BiGG NTD12, BiGG NTD12pp, KEGG R12958, Rhea 29383, SABIO-RK 11288, ModelSEED rxn09010, ModelSEED rxn30042, VMH NTD12
MetaNetX MNXR102031
